Fexofenadine Drug Metabolism Action Pathway (PW145049)

Organism: Homo sapiens
Category: Drug Action

Compounds and other labels in the diagram
Fexofenadine